ginsenoside Rb2 (cpd32955) in ModelSEED biochemistry

formula C53H90O22, charge 0, mass 1079.281; SMILES CC(C)=CCCC(C)(O[C@@H]1O[C@H](CO[C@@H]2OC[C@H](O)[C@H](O)[C@H]2O)[C@@H](O)[C@H](O)[C@H]1O)[C@H]1CC[C@]2(C)[C@@H]1[C@H](O)C[C@@H]1[C@@]3(C)CC[C@H](O[C@@H]4O[C@H](CO)[C@@H](O)[C@H](O)[C@H]4O[C@@H]4O[C@H](CO)[C@@H](O)[C@H](O)[C@H]4O)C(C)(C)[C@@H]3CC[C@]12C; InChIKey NODILNFGTFIURN-GZPRDHCNSA-N

Synonyms: (20S)-ginsenoside Rb2; (3beta,12beta)-20-{[6-O-(alpha-L-arabinopyranosyl)-beta-D-glucopyranosyl]oxy}-12-hydroxydammar-24-en-3-yl 2-O-beta-D-glucopyranosyl-beta-D-glucopyranoside; 20-[alpha-L-arabinopyranosyl-(1->2)-beta-D glucopyranosyloxy]-3beta-[beta-D-glucopyranosyl-(1->2)-beta-D glucopyranosyloxy]dammar-24-en-12beta-ol; Ginsenoside C; NSC 308878; ginsenoside C

MetaCyc CPD-15451; ChEBI 77152

Consumed in:
- H2O + ginsenoside Rb2 <=> L-Arabinose + ginsenoside Rd (rxn41372)
- 2 H2O + ginsenoside Rb2 => D-Glucose + L-Arabinose + ginsenoside F2 (rxn41805)
- 2 H2O + ginsenoside Rb2 => 2 D-Glucose + ginsenoside C-Y (rxn42578)
- H2O + ginsenoside Rb2 => D-Glucose + ginsenoside C-O (rxn44880)